Pabpn1l (MGI:MGI:2685954)
GO-CAM causal activity model. Organism: Mus musculus.

Annotated activities:
- Pabpn1l has RNA binding [PMID 32558204]
- Pabpn1l acts causally upstream of or within negative regulation of protein ubiquitination (input Btg4) [PMID 32558204]
- Pabpn1l acts causally upstream of or within nuclear-transcribed mRNA catabolic process, deadenylation-dependent decay [PMID 32558204]
- Pabpn1l acts causally upstream of or within negative regulation of SCF-dependent proteasomal ubiquitin-dependent catabolic process (input Btg4) [PMID 32558204]
- Pabpn1l acts causally upstream of or within maternal-to-zygotic transition of gene expression [PMID 32558204]
- Pabpn1l acts causally upstream of or within negative regulation of protein binding [PMID 32558204]
- Pabpn1l has poly(A) binding [PMID 32558204]
- Pabpn1l has protein binding; input Btg4 [PMID 32558204]
Other statements:
- Pabpn1l (located in cytoplasm) [PMID 15083517]
- poly(A) binding